Relations of Homo sapiens CDNF in Comparative Toxicogenomics Database, through Pathway Commons
This database curates links between chemicals and genes. Its gene-to-gene pairs are inferred by rule, often only because both genes are linked to the same chemical, so the cited papers may not show a direct effect.

CDNF has its state changed by ABCC1 [PMID 12018890, 23052202, 26598702]; AQP9 [PMID 15336539, 16968895, 19100828, 23563754, 25953102, 26598702]; CSF3 [PMID 22940758, 26598702]; SLC2A1 [PMID 17064664, 26598702].
CDNF is affected by Arsenic Trioxide [PMID 26598702]; S-(1,2-dichlorovinyl)-L-cysteine [PMID 35811015]; acrylamide [PMID 32763439]; benzo[a]pyrene [PMID 22228805, 32234424]; bis(2-ethylhexyl) phthalate [PMID 31163220]; cisplatin [PMID 27392435]; cyclosporin A [PMID 27989131]; iron dichloride [PMID 35984750]; paracetamol [PMID 29067470]; propanal [PMID 26079696]; silicon dioxide [PMID 25895662].